CellML model, repository ModelEngineering/ExplorerSB: Model Status

Publication: PMID 17171720

This CellML model can accurately reproduce some published results in orginal paper, but the original model contains time delay factors that cannot be implemented in CellML currently. This time delay factor has been ignored in this current CellML model.
ABSTRACT: We present a mathematical model which includes TNF-alpha initiated survival and apoptotic cascades, as well as nuclear transcription of IkappaB. These pathways play a crucial role in deciding cell fate in response to inflammation and infection. Our model incorporates known specific protein-protein interactions as identified by experiments. Using these biochemical interactions, we develop a mathematical model of the NF-kappaB-mediated survival and caspase-mediated apoptosis pathways. Using mass action kinetics, we follow the formation of the survival and late complexes as well as the dynamics of DNA fragmentation. The effect of TNF-alpha concentration on DNA fragmentation is modeled and compares well with experiment. Nuclear transcription is also modeled phenomenologically by means of time lagged cytosolic concentrations. This results in transcription related concentrations undergoing under-damped oscillations, in qualitative and quantitative agreement with experiment. Using a tumor cell as a hypothetical model, we explore the interplay between the components of the survival and apoptotic pathways. Results are presented which make predictions on the limits of cellular oscillations in terms of time delay, initial concentration ratios and other features of the model. The model also makes clear predictions on cell viability in terms of DNA damage within the framework of TNF-alpha stimulus duration.
The original paper is cited below:
Survival and Apoptotic Pathways Initiated by TNF-alpha: Modeling and Predictions. Padmini Rangamani and Lawrence Sirovich, 2007, Biotechnology and Bioengineering, 97(5), 1216-1229. PubMed ID: 17171720

Component constants
  values: k1 = 0.000185 second order rate constant, k2 = 1.25e-06 first order rate constant, k3 = 0.000185 second order rate constant, k4 = 1.25e-06 first order rate constant, k5 = 0.000185 second order rate constant, k6 = 1.25e-06 first order rate constant, k7 = 0.000185 second order rate constant, k8 = 1.25e-06 first order rate constant, k9 = 0.000185 second order rate constant, k10 = 1.25e-06 first order rate constant, k110 = 0.00037 first order rate constant, k120 = 1.4e-05 second order rate constant, k130 = 1.25e-06 first order rate constant, k140 = 0.00037 first order rate constant, p = 0.00175 first order rate constant, k15 = 0.000185 second order rate constant, k16 = 1.25e-06 first order rate constant, k17 = 0.00037 first order rate constant, k18 = 0.0005 second order rate constant, k19 = 0.0002 first order rate constant, k20 = 0.0001 first order rate constant, k21 = 0.0001 second order rate constant, k22 = 6e-05 first order rate constant, k23 = 0.1 first order rate constant, k24 = 0.000185 second order rate constant, k25 = 1.25e-06 first order rate constant, k26 = 0.00037 first order rate constant, k28 = 0.0005 second order rate constant, k29 = 0.75 second order rate constant, d_6 = 0.000283 first order rate constant, k_14 = 41.6 flux, k_m1 = 1e+06 rate3
Component Js
  J1 = k1 * c1 * c2 - k2 * c3
  J2 = k3 * c3 * c4 - k4 * c5
  J3 = k5 * c5 * c6 - k6 * c7
  J4 = k7 * c7 * c8 - k8 * c9
  J5 = k9 * c10 * c9 - k10 * c11
  J6 = k110 * c11
  J7 = k120 * c12 * c13 - k130 * c14
  J8 = k140 * c14
  J9 = k15 * c9 * c17 - k16 * c18
  J10 = k17 * c18
  J11 = k18 * c19 * c20 - k19 * c21
  J12 = k20 * c21
  J13 = k21 * c22 * c23 - k22 * c24
  J14 = k23 * c24
  J15 = k24 * c25 * c29 - k25 * c30
  J16 = k26 * c30
  J17 = p * c16
  J18 = k28 * c27 * c25
  J19 = k29 * c16 * c31
  v14 = k_14 * c16^2 / (k_m1 + c16^2)
  deg_no = d_6 * R_NOS2
Component cs
  values: R_NOS2 = 0.616 nanomolar, c1 = 0 nanomolar, c2 = 100 nanomolar, c3 = 0 nanomolar, c4 = 150 nanomolar, c5 = 0 nanomolar, c6 = 100 nanomolar, c7 = 0 nanomolar, c8 = 100 nanomolar, c9 = 0 nanomolar, c10 = 100 nanomolar, c11 = 0 nanomolar, c12 = 0 nanomolar, c13 = 250 nanomolar, c14 = 0 nanomolar, c15 = 0 nanomolar, c16 = 0 nanomolar, c17 = 100 nanomolar, c18 = 0 nanomolar, c19 = 0 nanomolar, c20 = 80 nanomolar, c21 = 0 nanomolar, c22 = 0 nanomolar, c23 = 200 nanomolar, c24 = 0 nanomolar, c25 = 0 nanomolar, c26 = 0 nanomolar, c27 = 0 nanomolar, c28 = 0 nanomolar, c29 = 800 nanomolar, c30 = 0 nanomolar, c31 = 0 nanomolar
  d(R_NOS2)/dtime = v14 - deg_no
  d(c1)/dtime = -J1
  d(c2)/dtime = -J1 + J10 + J6
  d(c3)/dtime = J1 - J2
  d(c4)/dtime = -J2 + J6 + J12
  d(c5)/dtime = J2 - J3
  d(c6)/dtime = -J3 + J6 + J12
  d(c7)/dtime = J3 - J4
  d(c8)/dtime = -J4 + J6 + J12
  d(c9)/dtime = J4 - J5 - J9
  d(c10)/dtime = -J5 + J8
  d(c11)/dtime = J5 - J6
  d(c12)/dtime = -J7 + J6
  d(c13)/dtime = -J7 + J19
  d(c14)/dtime = J7 - J8
  d(c15)/dtime = J8
  d(c16)/dtime = J8 - J19
  d(c17)/dtime = -J9 + J12
  d(c18)/dtime = J9 - J10
  d(c19)/dtime = J10 - J11
  d(c20)/dtime = -J11
  d(c21)/dtime = J11 - J12
  d(c22)/dtime = J12 - J13 + J14
  d(c23)/dtime = -J13
  d(c24)/dtime = J13 - J14
  d(c25)/dtime = J14 - J18 - J15 + J16
  d(c26)/dtime = J16
  d(c27)/dtime = J17 - J18
  d(c28)/dtime = J18
  d(c29)/dtime = -J15
  d(c30)/dtime = J15 - J16
  d(c31)/dtime = J17 - J19